methylglyoxal degradation VI

Source: MetaCyc pathway diagram

Processes:
1. H+ + methylglyoxal + NADH <=> (R)-lactaldehyde + NAD+
   catalysed by: methylglyoxal reductase (methylglyoxal reductase α subunit, methylglyoxal reductase subunit); methylglyoxal reductase (NADH-dependent) (inhibited by N-ethylmaleimide, p-chloromercuribenzoate, iodoacetate)
2. NAD+ + H2O + (R)-lactaldehyde => NADH + 2 H+ + (R)-lactate
3. (R)-lactate + 2 an oxidized c-type cytochrome => 2 H+ + pyruvate + 2 a reduced c-type cytochrome
   catalysed by: mitochondrial D-lactate dehydrogenase [mitochondrial inner membrane]; AT5G06580 [cytoplasm]
4. H+ + (R)-lactaldehyde + NADH => (R)-propane-1,2-diol + NAD+

Identifier: MGLDLCTANA-PWY
